Kinetic measurements of one enzymatic reaction
Asterias rubens: Methyltransferases (EC 2.1.1). Source: The biosynthesis of 8-O-methylated sialic acids in the starfish Asterias rubens--isolation and characterisation of S-adenosyl-L-methionine:sialate-8-O-methyltransferase (PMID 9490063).
  forward direction; tissue gonad; activated by Mn2+; pH 8, 25 °C; Vmax/Km(N-Acetylneuraminyl alpha-2,3-lactose) 0.02117 l g^-1 s^-1, concentration(Mn2+) 0.001 M, concentration(S-Adenosyl-L-methionine) 2e-05 M, Vmax 9.333e-07 mol s^-1 g^-1, Km(N-Acetylneuraminyl alpha-2,3-lactose) 4.4e-05 M, concentration(unknown compound) 0.0004 mg/ml
  forward direction; tissue gonad; activated by Mn2+; pH 8, 25 °C; Vmax/Km(S-Adenosyl-L-methionine) 0.22 l g^-1 s^-1, concentration(Mn2+) 0.001 M, concentration(unknown compound) 0.0004 mg/ml, concentration(N-Acetylneuraminyl alpha-2,3-lactose) 0.002 M, Km(S-Adenosyl-L-methionine) 7.1e-06 M, Vmax 1.567e-06 mol s^-1 g^-1

Reaction: S-Adenosyl-L-methionine + N-Acetylneuraminyl alpha-2,3-lactose <-> S-Adenosyl-L-homocysteine + N-Acetyl-8-O-methyl-neuraminyl alpha2,3-lactose (SABIO-RK)
MetaNetX Reaction: MNXR131437